Organism: Homo sapiens

Complexes listed under this subunit:
- EVC, [this subunit] [KEGG-MEDICUS]
- EVC2, [this subunit] [KEGG-MEDICUS]
- PTCH2_[this subunit]: [this subunit], PTCH2 [CellChatDB]
- [this subunit] x2 [PDB; PDB:7zi0, PDB:5v57, PDB:4jkv, PDB:5l7i, PDB:5v56, PDB:5l7d]

Subunit: SMO